L-proline biosynthesis in Solidesulfovibrio magneticus (strain ATCC 700980 / DSM 13731 / RS-1) (Desulfovibrio magneticus)

Class: Amino-acid biosynthesis

Sub-pathway: L-glutamate 5-semialdehyde from L-glutamate
Step 2 of 2: Gamma-glutamyl phosphate reductase, gene proA (DMR_22550), UniProt C4XSQ4, EC 1.2.1.41
  L-glutamate 5-semialdehyde + phosphate + NADP(+) = L-glutamyl 5-phosphate + NADPH + H(+) [RHEA:19541]
  Location: Cytoplasm
  Function: Catalyzes the NADPH-dependent reduction of L-glutamate 5-phosphate into L-glutamate 5-semialdehyde and phosphate. The product spontaneously undergoes cyclization to form 1-pyrroline-5-carboxylate.
  Evidence for the pathway: by sequence model
